RHEA:40763: ginsenosidase type IV

Enzyme classification: EC 3.2.1.194, ginsenosidase type IV
Equation: (20S)-ginsenoside Re + H2O = (20S)-ginsenoside Rg1 + L-rhamnopyranose
Left side:
- (20S)-ginsenoside Re [ginsenoside Re]: CHEBI:77148; formula C48H82O18, charge 0; SMILES CC(C)=CCC[C@](C)(O[C@@H]1O[C@H](CO)[C@@H](O)[C@H](O)[C@H]1O)[C@H]1CC[C@]2(C)[C@@H]1[C@H](O)C[C@@H]1[C@@]3(C)CC[C@H](O)C(C)(C)[C@@H]3[C@@H](O[C@@H]3O[C@H](CO)[C@@H](O)[C@H](O)[C@H]3O[C@@H]3O[C@@H](C)[C@H](O)[C@@H](O)[C@H]3O)C[C@]12C
- H2O [water]: CHEBI:15377; formula H2O, charge 0; SMILES O
Right side:
- (20S)-ginsenoside Rg1 [ginsenoside Rg1]: CHEBI:67987; formula C42H72O14, charge 0; SMILES CC(C)=CCC[C@](C)(O[C@@H]1O[C@H](CO)[C@@H](O)[C@H](O)[C@H]1O)[C@H]1CC[C@]2(C)[C@@H]1[C@H](O)C[C@@H]1[C@@]3(C)CC[C@H](O)C(C)(C)[C@@H]3[C@@H](O[C@@H]3O[C@H](CO)[C@@H](O)[C@H](O)[C@H]3O)C[C@]12C
- L-rhamnopyranose: CHEBI:62346; formula C6H12O5, charge 0; SMILES C[C@@H]1OC(O)[C@H](O)[C@H](O)[C@H]1O
Reaction SMILES (left to right): [H][C@]12C[C@@H](O)[C@]3([H])[C@@]([H])([C@](C)(CCC=C(C)C)O[C@@H]4O[C@H](CO)[C@@H](O)[C@H](O)[C@H]4O)CC[C@@]3(C)[C@]1(C)C[C@H](O[C@@H]1O[C@H](CO)[C@@H](O)[C@H](O)[C@H]1O[C@@H]1O[C@@H](C)[C@H](O)[C@@H](O)[C@H]1O)[C@@]1([H])C(C)(C)[C@@H](O)CC[C@]21C.[H]O[H]>>[H][C@]12C[C@@H](O)[C@]3([H])[C@@]([H])([C@](C)(CCC=C(C)C)O[C@@H]4O[C@H](CO)[C@@H](O)[C@H](O)[C@H]4O)CC[C@@]3(C)[C@]1(C)C[C@H](O[C@@H]1O[C@H](CO)[C@@H](O)[C@H](O)[C@H]1O)[C@@]1([H])C(C)(C)[C@@H](O)CC[C@]21C.C[C@@H]1OC(O)[C@H](O)[C@H](O)[C@H]1O
Status: approved, chemically balanced.
Cross-references: MetaCyc RXN-14583

Literature: PMID:22031031
